EC 1.17.1.9: formate dehydrogenase

Other names: formate dehydrogenase (NAD(+)); formic hydrogen-lyase; NAD(+)-formate dehydrogenase
Class: Oxidoreductases (EC 1.-.-.-) > Acting on CH or CH2 groups (EC 1.17.-.-) > With NAD(+) or NADP(+) as acceptor (EC 1.17.1.-)
Reaction catalysed:
- formate + NAD(+) = CO2 + NADH
Rhea reactions: formate + NAD(+) = CO2 + NADH (RHEA:15985)
Comments:
- The enzyme from most aerobic organisms is devoid of redox-active centers but that from the proteobacterium Methylosinus trichosporium contains iron-sulfur centers, flavin and a molybdenum center.
- Together with EC 1.12.1.2, forms a system previously known as formate hydrogenlyase.
- Formerly EC 1.2.1.2.
Cofactors recorded on its proteins: [4Fe-4S] cluster (14), Mo-bis(molybdopterin guanine dinucleotide) (13), [2Fe-2S] cluster (11), W-bis(molybdopterin guanine dinucleotide) (1)

Swiss-Prot proteins (30 in 28 organisms):
- Arabidopsis thaliana (Mouse-ear cress): FDH1 (Q9S7E4)
- Aspergillus nidulans (strain FGSC A4 / ATCC 38163 / CBS 112.46 / NRRL 194 / M139) (Emericella nidulans): aciA (Q03134)
- Candida boidinii (Yeast): FDH1 (O13437)
- Escherichia coli (strain K12): fdoG (P32176)
- Haemophilus influenzae (strain ATCC 51907 / DSM 11121 / KW20 / Rd): fdxG (P46448)
- Hordeum vulgare (Barley): Q9ZRI8
- Megalodesulfovibrio gigas (Desulfovibrio gigas): fdhA (Q934F5)
- Neurospora crassa (strain ATCC 24698 / 74-OR23-1A / CBS 708.71 / DSM 1257 / FGSC 987): fdh (Q07103)
- Oryza sativa subsp. japonica (Rice): Os06g0486800 (Q9SXP2), Os06g0486900 (Q67U69)
- Pichia angusta (Yeast) (Hansenula polymorpha): FMDH (P33677)
- Pseudomonas sp. (strain 101) (Achromobacter parvulus T1): P33160
- Saccharomyces cerevisiae (strain ATCC 204508 / S288c) (Baker's yeast): FDH1 (Q08911)
- Saccharomyces cerevisiae (strain CEN.PK113-7D) (Baker's yeast): FDH1 (N1P3Y5), FDH2 (P0CT22)
- Saccharomyces cerevisiae (strain Lalvin EC1118 / Prise de mousse) (Baker's yeast): FDH1 (C8ZHD6)
- Saccharomyces cerevisiae (strain YJM789) (Baker's yeast): FDH1 (A6ZN46)
- Solanum tuberosum (Potato): FDH1 (Q07511)
- Staphylococcus aureus (strain COL): SACOL2301 (Q5HDP9)
- Staphylococcus aureus (strain MRSA252): SAR2393 (Q6GEC4)
- Staphylococcus aureus (strain MSSA476): SAS2201 (Q6G711)
- Staphylococcus aureus (strain MW2): MW2229 (Q7A057)
- Staphylococcus aureus (strain Mu50 / ATCC 700699): SAV2309 (Q931G2)
- Staphylococcus aureus (strain N315): SA2102 (Q99RW4)
- Staphylococcus aureus (strain NCTC 8325 / PS 47): SAOUHSC_02582 (Q2FVV9)
- Staphylococcus aureus (strain USA300): SAUSA300_2258 (Q2FEI5)
- Staphylococcus aureus (strain bovine RF122 / ET3-1): SAB2186c (Q2YYT1)
- Staphylococcus haemolyticus (strain JCSC1435): SH0748 (Q4L8G8)
- Staphylococcus saprophyticus subsp. saprophyticus (strain ATCC 15305 / DSM 20229 / NCIMB 8711 / NCTC 7292 / S-41): SSP0601 (Q49ZN0)
- Thermochaetoides thermophila (strain DSM 1495 / CBS 144.50 / DAOM 24625 / IMI 039719) (Chaetomium thermophilum): FDH (G0SGU4)
